Ankrah2021 - Genome scale metabolic model of Drosophila gut microbe Acetobacter pomorum (BioModels MODEL2002040003): Glutathione biosynthesis
Organism: Acetobacter pomorum
2 reactions and 2 genes.

- ATP + L-Cysteine + L-Glutamate → ADP + gamma-L-Glutamyl-L-cysteine + H+ + Phosphate in the cytoplasm. Gamma-glutamylcysteine synthetase (EC 6.3.2.2), encoded by ApDm4_0054.
- ATP + gamma-L-Glutamyl-L-cysteine + Glycine → ADP + Reduced glutathione + H+ + Phosphate in the cytoplasm. Glutathione synthetase (EC 6.3.2.3), encoded by ApDm4_1596.